Curated chemical-gene interactions, Comparative Toxicogenomics Database
Organism: Mus musculus

Effects on cell and tissue processes:
- the compound results in increased positive regulation of cell death, in Mammary Glands, Animal, Cells, Cultured (PMID 25330770)

Compound: 1,2,4,5-benzenetetraamine (MeSH C539551)
